L-lysine biosynthesis via DAP pathway in Colwellia psychrerythraea (strain 34H / ATCC BAA-681) (Vibrio psychroerythus)

Class: Amino-acid biosynthesis

Sub-pathway: (S)-tetrahydrodipicolinate from L-aspartate
Step 4 of 4: 4-hydroxy-tetrahydrodipicolinate reductase, gene dapB (CPS_3460), UniProt Q47YI6, EC 1.17.1.8
  (S)-2,3,4,5-tetrahydrodipicolinate + NAD(+) + H2O = (2S,4S)-4-hydroxy-2,3,4,5-tetrahydrodipicolinate + NADH + H(+) [RHEA:35323]
  (S)-2,3,4,5-tetrahydrodipicolinate + NADP(+) + H2O = (2S,4S)-4-hydroxy-2,3,4,5-tetrahydrodipicolinate + NADPH + H(+) [RHEA:35331]
  Location: Cytoplasm
  Function: Catalyzes the conversion of 4-hydroxy-tetrahydrodipicolinate (HTPA) to tetrahydrodipicolinate.
  Evidence for the pathway: by sequence model

Sub-pathway: LL-2,6-diaminopimelate from (S)-tetrahydrodipicolinate (succinylase route)
Step 1 of 3: 2,3,4,5-tetrahydropyridine-2,6-dicarboxylate N-succinyltransferase, gene dapD (CPS_1548), UniProt Q485H5, EC 2.3.1.117
  (S)-2,3,4,5-tetrahydrodipicolinate + succinyl-CoA + H2O = (S)-2-succinylamino-6-oxoheptanedioate + CoA [RHEA:17325]
  Location: Cytoplasm
  Evidence for the pathway: by sequence model
Step 3 of 3: Succinyl-diaminopimelate desuccinylase, gene dapE (CPS_3179), UniProt Q47Z95, EC 3.5.1.18
  N-succinyl-(2S,6S)-2,6-diaminopimelate + H2O = (2S,6S)-2,6-diaminopimelate + succinate [RHEA:22608]
  Cofactors: Zn(2+), Co(2+)
  Function: Catalyzes the hydrolysis of N-succinyl-L,L-diaminopimelic acid (SDAP), forming succinate and LL-2,6-diaminopimelate (DAP), an intermediate involved in the bacterial biosynthesis of lysine and meso-diaminopimelic acid, an essential component of bacterial cell walls.
  Evidence for the pathway: by sequence model

Sub-pathway: DL-2,6-diaminopimelate from LL-2,6-diaminopimelate
Step 1 of 1: Diaminopimelate epimerase, gene dapF (CPS_0077), UniProt Q48AR8, EC 5.1.1.7
  (2S,6S)-2,6-diaminopimelate = meso-2,6-diaminopimelate [RHEA:15393]
  Location: Cytoplasm
  Evidence for the pathway: by sequence model
